Organism: Brucella melitensis biotype 1 (strain ATCC 23456 / CCUG 17765 / NCTC 10094 / 16M)

Sub-pathway: pyridoxal 5'-phosphate from pyridoxamine 5'-phosphate
Step 1 of 1: Pyridoxine/pyridoxamine 5'-phosphate oxidase, gene pdxH (BMEI1517), UniProt Q8YFK3, EC 1.4.3.5
  pyridoxamine 5'-phosphate + O2 + H2O = pyridoxal 5'-phosphate + H2O2 + NH4(+) [RHEA:15817]
  pyridoxine 5'-phosphate + O2 = pyridoxal 5'-phosphate + H2O2 [RHEA:15149]
  Cofactors: FMN
  Evidence for the pathway: by sequence model

Sub-pathway: pyridoxal 5'-phosphate from pyridoxine 5'-phosphate
Step 1 of 1: Pyridoxine/pyridoxamine 5'-phosphate oxidase, gene pdxH (BMEI1517), UniProt Q8YFK3, EC 1.4.3.5
  pyridoxamine 5'-phosphate + O2 + H2O = pyridoxal 5'-phosphate + H2O2 + NH4(+) [RHEA:15817]
  pyridoxine 5'-phosphate + O2 = pyridoxal 5'-phosphate + H2O2 [RHEA:15149]
  Cofactors: FMN
  Evidence for the pathway: by sequence model

Pathway: pyridoxal 5'-phosphate salvage (cofactor metabolism) in Brucella melitensis biotype 1 (strain ATCC 23456 / CCUG 17765 / NCTC 10094 / 16M).
